Pathway figure: Schematic presentation of synthesis and maturation of BDNF
Paper: BDNF: A Key Factor with Multipotent Impact on Brain Signaling and Synaptic Plasticity. Przemysław Kowiański, et al. Cell Mol Neurobiol. 2018;38(3):579-593. PMC5835061, F1
Automatic matches of the figure's words to Homo sapiens gene names (unchecked): BDNF, FURIN, MMP2, MMP9, PLG

Caption: Schematic presentation of synthesis and maturation of BDNF. BDNF synthesis and maturation is a multistage sequence of intra- and extracellular processes. In the intracellular pathway, the pre-pro-BDNF precursor sequence is produced in the endoplasmic reticulum and transported to the Golgi apparatus. In the course of intracellular cleavage, the pre-region sequence is removed, resulting in formation of immature proneurotrophin isoform of BDNF (pro-BDNF). Further, after removal of the pro-domain sequence, the mature isoform of BDNF (m-BDNF) is produced. Intracellular cleavage leading to formation of m-BDNF also occurs in intracellular vesicles, allowing transport of this neurotrophin to axonal terminals and subsequent release into the extracellular space, via presynaptic membrane. Processing of BDNF is accomplished by intracellular proteases, regulated convertases, and furin. As a result, both pro-BDNF and m-BDNF isoforms are released into the extracellular space. In the extracellular pathway, pro-BDNF released into the extracellular space is processed by metalloproteinases 2 and 9 (MMP2 and MMP9), plasmin, and extracellular proteases. Consequently, functionally effective isoforms of m-BDNF and pro-BDNF can be found in the extracellular space. BDNF brain-derived neurotrophic factor, m-BDNF mature isoform of BDNF, MMP2 metalloprotease 2, MMP9 metalloprotease 9, pre-pro-BDNF primary, uncleaved precursor form of BDNF, pre-region region of precursor sequence, pro-BDNF proneurotrophin isoform of BDNF after cleavage of pre-region precursor sequence, pro-domain sequence cleaved from proneurotrophin isoform of BDNF when it becomes mature BDNF
